dTDP-4-oxo-alpha-D-xylose 2,3-dehydratase
KEGG ortholog K21333
Symbol: calS14, atmS14
EC: 4.2.1.-

## Reactions catalysed
* dTDP-4-oxo-alpha-D-xylose <=> dTDP-4-oxo-2-deoxy-alpha-D-pentos-2-ene + H2O (R11473)

## Pathways
* Polyketide sugar unit biosynthesis (map00523)
* Biosynthesis of secondary metabolites (map01110)

## References
* Peltier-Pain P et al. Characterization of Early Enzymes Involved in TDP-Aminodideoxypentose Biosynthesis en Route to Indolocarbazole AT2433. Chembiochem 16:2141-6 (2015) PMID:26289554 [atmS14]
* Ahlert J et al. The calicheamicin gene cluster and its iterative type I enediyne PKS. Science 297:1173-6 (2002) PMID:12183629 [calS14]
